NVJ2, Nvj2p (Saccharomyces cerevisiae S288c)

Lipid-related gene in the LIPID MAPS Proteome Database (LMP006944). Gene ID 856207. UniProt Q06833.

Synonyms: -
Similarity: Contains 1 PH domain
Similarity: Contains 1 PH domain. {ECO:0000305}.
Subcellular Location: Endoplasmic reticulum membrane {ECO:0000269 PubMed:14562095}; Single-pass type II membrane protein {ECO:0000269 PubMed:14562095}.
Subcellular Location: Endoplasmic reticulum membrane ; Single-pass type II membrane protein .
GO function: lipid binding (IDA)
GO component: endoplasmic reticulum (IEA); integral component of membrane (IEA); nucleus-vacuole junction (IDA)
Domains: DUF2404; Pleckstrin homology domain